Transfer of LPS from LBP carrier to CD14

Organism: Homo sapiens
Source: Reactome R-HSA-166020

Part of: Toll Like Receptor 4 (TLR4) Cascade

LBP delivers LPS from bacteria (or bacterial membrane fragments) to CD14 on the surfaces of phagocytes, where it is recognised by the MD2:TLR4 complex . Thus, LBP is an opsonin and CD14 is an opsonic receptor for complexes of LPS (or LPS-containing particles such as bacteria) and LBP. CD14 exists as two isoforms. CD14 can be either secreted into the extracellular compartment, or it can be anchored to the plasma membrane via its GPI module.
Evidence (PubMed): 9665271

Steps (the source gives no order):

Step 1: GPI-bound CD14 binds LPS
At the beginning of this reaction, 1 molecule of 'GPI-anchored form of CD14', and 1 molecule of 'LBP complexed with bacterial LPS' are present. At the end of this reaction, 1 molecule of 'LPS complexed with GPI-anchored CD14', and 1 molecule of 'LBP' are present.
GPI-N345-CD14 [plasma membrane] + LBP:bacterial LPS [extracellular region] → LBP [extracellular region] + LPS:GPI-anchored CD14 [plasma membrane]
Where:
  GPI-N345-CD14: with N-asparaginyl-glycosylphosphatidylinositolethanolamine at 345
  LBP:bacterial LPS = complex of LBP, LPS
  LPS = lipopolysaccharide
  LPS:GPI-anchored CD14 = complex of GPI-N345-CD14, LPS
Evidence (PubMed): 9665271
Follows, from another pathway: Association of LBP with LPS (in Toll Like Receptor 4 (TLR4) Cascade)
Leads on, in another pathway, to: Transfer of LPS onto TLR4 (in Toll Like Receptor 4 (TLR4) Cascade); CD14:LPS binds CR3 (in Toll Like Receptor 4 (TLR4) Cascade)

Step 2: Secreted CD14 binds LPS
At the beginning of this reaction, 1 molecule of 'Secreted form of CD14', and 1 molecule of 'LBP complexed with bacterial LPS' are present. At the end of this reaction, 1 molecule of 'LBP', and 1 molecule of 'LPS complexed with secreted CD14' are present.
CD14(20-345) + LBP:bacterial LPS → LPS:secreted CD14 + LBP
Location: extracellular region
Where:
  LPS:secreted CD14 = complex of CD14(20-345), LPS
Evidence (PubMed): 9665271
Follows, from another pathway: Association of LBP with LPS (in Toll Like Receptor 4 (TLR4) Cascade)
Leads on, in another pathway, to: Transfer of LPS onto TLR4 (in Toll Like Receptor 4 (TLR4) Cascade); CD14:LPS binds CR3 (in Toll Like Receptor 4 (TLR4) Cascade)

Members (2): CD14, LBP